Organisms with evidence: Calendula officinalis
Source: PlantCyc 17.0

Reactions in order:
1. oleanolate + UDP-α-D-glucuronate => H+ + oleanolate 3 β-D-glucuronoside + UDP (EC 2.4.1.17)
   enzyme: oleanolate UDP-glucuronosyltransferase [Calendula officinalis], gene not recorded; activated by UTP, ATP, 2-sulfanylethan-1-ol, L-dithiothreitol, Triton X-100; inhibited by UDP
2. UDP-α-D-galactose + oleanolate 3 β-D-glucuronoside => H+ + UDP + oleanolate 3-beta-D-glucuronoside-(3,1)-galactoside (EC 2.4.1)
   no enzyme is linked to this step in the database
3. UDP-α-D-glucose + oleanolate 3-beta-D-glucuronoside-(3,1)-galactoside => oleanolate 3-beta-D-glucuronoside-(3,1)-galactoside-28-glucoside + UDP (EC 2.4.1)
   no enzyme is linked to this step in the database
4. UDP-α-D-glucose + oleanolate 3 β-D-glucuronoside => oleanolate 3-β-D-glucuronoside-28-glucoside + UDP (EC 2.4.1)
   no enzyme is linked to this step in the database
   follows step 1
5. UDP-α-D-galactose + oleanolate 3-β-D-glucuronoside-28-glucoside => H+ + oleanolate 3-beta-D-glucuronoside-(3,1)-galactoside-28-glucoside + UDP (EC 2.4.1)
   no enzyme is linked to this step in the database
6. UDP-α-D-glucose + oleanolate 3-beta-D-glucuronoside-(3,1)-galactoside-28-glucoside => H+ + oleanolate-3-beta-D-glucuronoside-(3,1)-galactoside-(4,1)-glucoside-28-glucoside + UDP (EC 2.4.1)
   no enzyme is linked to this step in the database
   follows step 3
7. UDP-α-D-glucose + oleanolate 3-beta-D-glucuronoside-(3,1)-galactoside => H+ + oleanolate-3-beta-D-glucuronoside-(3,1)-galactoside-(4,1)-glucoside + UDP (EC 2.4.1)
   no enzyme is linked to this step in the database
   follows step 2
8. UDP-α-D-glucose + oleanolate-3-beta-D-glucuronoside-(3,1)-galactoside-(4,1)-glucoside => oleanolate-3-beta-D-glucuronoside-(3,1)-galactoside-(4,1)-glucoside-28-glucoside + UDP (EC 2.4.1)
   no enzyme is linked to this step in the database

The pathway described above is: saponin biosynthesis II

Identifier: PWY-5756
Pathway class: Triterpenoid Biosynthesis
Expected taxonomic range: Embryophyta
References: PMID 9543723, 1974618, 4828716, 2991440

Summary:
Oleanolate, a common triterpene derived from β-amyrin, can be found in its free form in plants, but is also subject to glycosylation. Oleanolate and its derivatives have been detected in at least 120 species of plants and exhibit numerous biological activities that can contribute to plant defense and human health. Anti-ulcer [PMID 9543723], anti-nociceptive [PMID 1974618], anti-tumor [PMID 4828716], anti-viral [PMID 2991440] and other beneficial activities have all been attributed to oleanolic triterpene saponins. During oleanolate glycosylation, sugar moieties are typically attached to the C-3 hydroxyl group or the C-28 on the carboxyl group of oleanolate. Oleanolate derivatives can be separated into two major classes, glucosides and glucuronides, based on the nature of the initial glycosylation they undergo. The first step in oleanolate glucoside synthesis occurs when glucose is added to the C-3 hydroxyl group. Subsequent addition of glucose and/or galactose residues at the C-3 or C-28 positions leads to the formation of at least seven additional glucosides in Calendula officinalis (marigold), but the biochemical steps involved have not been well characterized. Meanwhile, oleanolate glucuronides arise from the addition of a glucuronic acid to the C-3 hydroxyl group, catalyzed by oleanolate UDP glucuronosyltransferase. Further glucosylations on oleanolate 3-beta-D-glucuronoside generate at least five additional glucuronides in marigold. Oleanolate glucuronides share some properties that distinguish them from their glucoside counterparts. For example, in feeding experiments, the rate of glucoside biosynthesis exceeds the rate of glucuronide biosynthesis and the rates of glucuronide and glucoside biosynthesis are differentially affected by light, and the hormones auxin and cytokinin. In addition, oleanolate glucuronides can be passively and irreversibly transported into vacuoles, whereas oleanolate glucoside transport into vacuoles is active and reversible. Thus, oleanolate glucuronides appear to behave more like traditional secondary metabolites in this respect. And, although each compound may have unique biological activities, in general, glucuronides tend to have lower allelopathic, but higher antifungal and wormicidal activity than the oleanolate glucosides. These classes of compounds also have different patterns of distribution within the plants that may be linked to their different biological functions. Despite the prevalence of these compounds in the plant kingdom, much remains to be discovered about their biosynthesis. Currently, little is known about the reactions that occur to transform β-amyrin into oleanolate, but a hypothetical reduction series of beta-amyrin to erythrodiol to oleanolic aldehyde to oleanolate was proposed in Machaerium incorruptible. Downstream of oleanolate, the synthesis of glycosylated derivatives has been studied in the medicinal and ornamental plant marigold. Immediately downstream of oleanolate, the enzyme responsible for the first committed step in oleanolate glucuronide biosynthesis, oleanolate UDP glucuronosyltransferase, has been partially purified and characterized in the microsomal fraction of marigold seedling extracts. The downstream enzymes that add additional galactose and glucose residues have not been well-characterized, but a series of feeding experiments have led to a proposed biosynthetic pathway for these oleanolate saponins. There is some evidence that the biosynthesis of these compounds occurs in several parts of the cell. For instance, the enzyme(s) responsible for the addition of UDP-glucose to the C28 carboxyl residue in oleanolate and its derivatives appear to reside in the cytoplasm based on subcellular fractionation results. Meanwhile, the addition of galactose and/or glucose residues to the glucuronic acid may be performed in the Golgi complex. Though the enzyme(s) responsible for these glycosylations have not been isolated, the reactions do appear to proceed in a somewhat fixed order; feeding experiments suggest that the glucose cannot be attached to the glucuronic acid prior to galactose addition. Oleanolate glucuronide synthesis can occur in the leaf, roots, and in suspension cultures, though some later glycosylation reactions are organ-specific, and this process appears to go on throughout the life cycle of the plant.
